2,5-dioxopiperazine hydrolase
Rhea reaction RHEA:21808

Enzyme classification: EC 3.5.2.13, 2,5-dioxopiperazine hydrolase
Equation: 2,5-dioxopiperazine + H2O = glycylglycine
Left side:
- 2,5-dioxopiperazine [piperazine-2,5-dione]: CHEBI:16535; formula C4H6N2O2, charge 0; SMILES O=C1CNC(=O)CN1
- H2O [water]: CHEBI:15377; formula H2O, charge 0; SMILES O
Right side:
- glycylglycine [glycylglycine zwitterion]: CHEBI:356445; formula C4H8N2O3, charge 0; SMILES [NH3+]CC(=O)NCC(=O)[O-]
Reaction SMILES (left to right): O=C1CNC(=O)CN1.[H]O[H]>>[NH3+]CC(=O)NCC(=O)[O-]
Status: approved, chemically balanced.
Gene Ontology function: GO:0047532 2,5-dioxopiperazine hydrolase activity
Cross-references: MetaCyc 25-DIOXOPIPERAZINE-HYDROLASE-RXN; KEGG R03810
Comment: Published in: Suzuki, Y. and Uchida, K. Multiple forms of aplha-glycosidase from pig duodenum. Agric. Biol. Chem. 49 (1985) 1573–1581.
